PAC-1 enhances the apoptotic signal as induced by cytotoxins such as doxorubicin
Small-Molecule Procaspase-3 Activation Sensitizes Cancer to Treatment with Diverse Chemotherapeutics. Rachel C. Botham, et al. ACS Cent Sci. 2016 Aug 24;2(8):545-559. PMC4999974, Figure 7

PAC-1 enhances the apoptotic signal as induced by cytotoxins such as doxorubicin. (a) Doxorubicin inhibits topoisomerase II, resulting in canonical intrinsic pathway apoptosis. (b) PAC-1 induces apoptosis through chelation of labile inhibitory zinc from procaspase-3, and PAC-1 also relieves zinc-mediated inhibition of caspase-3 activity. (c) The combination of PAC-1 and doxorubicin induces amplified levels of apoptosis due a primed (nonzinc inhibited) population of procaspase-3 that is more responsive to upstream proteolysis (see data in b and Supporting Figures 5b and 6). In addition, PAC-1 enables any caspase-3 generated by doxorubicin to be more active, through chelation of inhibitory zinc from caspase-3 (see data in c and Supporting Figure 5c). Elevated caspase-3 activity leads to enhanced cleavage of the endogenous protein substrate PARP-1 (b,e and Supporting Figures 5b and 6), and higher levels of apoptotic cell death (a and Supporting Figure 5a).

Automatic matches of the figure's words to Homo sapiens gene names (unchecked): BAX, C3, CAD
